# DVU3305 regulon

Organism: Desulfovibrio vulgaris Hildenborough
Source: RegPrecise 3
Regulator type: Transcription factor
Size: 8 genes in 2 operons
Method: comparative genomics reconstruction; positions are relative to the first gene's start codon

Regulated operons:
Operon lon-null-atoC
  Sites: TGTTGCGATATGCAACA at -90 (score 5.9); TGCTGCATAATGCAACA at -9 (score 5.7)
  lon (DVU3303): ATP-dependent protease, response regulator receiver protein
  null: integral membrane sensor signal transduction histidine kinase
  atoC (DVU3305): two component, sigma54 specific, transcriptional regulator, Fis family
Operon null-DVU3301-DVU3300-DVU3299-DVU3298
  Sites: TGTTGCATTATGCAGCA at -227 (score 5.7); TGTTGCATATCGCAACA at -146 (score 5.9)
  null: hypothetical protein
  DVU3301: hypothetical protein
  DVU3300: hypothetical protein
  DVU3299: TSUP family transporter
  DVU3298: universal stress protein

Regulator family: Fis
Regulator locus tag: DVU3305
Regulog: DVU3305 - Desulfovibrionales
